trehalose biosynthesis II

Organism: Saccharomyces cerevisiae S288C
Source: YeastCyc 27.5

Identifier: PWY-881
Synonyms: trehalose biosynthesis 2
Pathway class: Trehalose Biosynthesis
Evidence: experimental
References: PMID 2532070

Summary:
General Background

The name trehalose was introduced in 1858 to describe a main constituent of shells that are secreted by various insects on tree leaves in the middle east. These shells were often dried and used as a sweetening agents, and are believed to be related to the biblical Manna, the food supplied to the Israelites in their journey through the wilderness of Arabia. One variety of these shells, produced by the beetles Larinus maculatus and Larinus nidificans was called "trehala manna", and the sugar extracted from it was named trehalique glucose, or trehalose [PMID 12065209]. In fact, trehalose is a disaccharide that is ubiquitous in the biosphere. It consists of two subunits of glucose bound by an α:1-1 linkage (α-D-glucopyranosil α-D-glucopyranoside) and is thus nonreducing. Trehalose has been isolated and characterized from many prokaryotic and eukaryotic organisms, including bacteria, yeast, plants, insects, and mammals [PMID 11081789] (and original references described therein). 

In addition to being nonreducing, trehalose possesses several unique properties, including high hydrophilicity, chemical stability, nonhygroscopic glass formation, and no internal hydrogen bond formation. The combination of these features explains the principal role of trehalose as a stress metabolite.

In prokaryotic organisms, trehalose can be used as an external carbon source [PMID 7651129], a compatible solute (in cyanobacteria and photosynthetic bacteria) [PMID 8480996], a stress protector [PMID 8391102], and a structural component (part of the cord factor in mycobacteria) [PMID 8075141]. In yeast and filamentous fungi, the main roles of trehalose are as a carbohydrate storage [PMID 6325857] and as a stress protector [PMID 7887593]. The enzymes for trehalose metabolism are present in higher animals, but their precise role is not well understood [PMID 11081789].

About This Pathway

While UDP-α-D-glucose is the most common substrate for the biosynthesis of trehalose in yeast cells, it is not the sole donor. An ADP-α-D-glucose-dependent trehalose synthase has been identified in mutant strains of Saccharomyces cerevisiae lacking UDP-α-D-glucose-dependent trehalose synthase activity [PMID 2532070]. 

Studies have shown that the two activities correspond to different proteins. While there are similarities between the two synthases (the apparent Km values for the respective nucleotide are similar, and Mg2+ is required by both), they were clearly different in respect to activation by ATP Mg. Trehalose accumulation in these mutants was detected only in cells grown on weakly repressive carbon sources such as maltose and galactose or during the transition phase from fermentable to non-fermentable growth on glucose [PMID 9133641].

Reactions in order:
1. ADP-α-D-glucose + D-glucopyranose 6-phosphate => α,α-trehalose 6-phosphate + ADP + H+ (EC 2.4.1.347; RXN-761)
   enzyme: ADP-glucose trehalose-6-phosphate synthase, gene not recorded; Km ADP-α-D-glucose 500 µM; evidence: experimental, PMID 2532070
2. α,α-trehalose 6-phosphate + H2O => α,α-trehalose + phosphate (EC 3.1.3.12; TREHALOSEPHOSPHA-RXN)
   enzyme: trehalose-6-phosphate phosphatase, encoded by TPS2 (YDR074W); cofactors: Mg2+; inhibited by fluoride, β-D-fructofuranose 6-phosphate, EDTA; Km α,α-trehalose 6-phosphate 200 µM; evidence: experimental, PMID 8444170, 8404904. Note: When D-glucopyranose 6-phosphate was used as a substrate it showed less than 1% of the activity with α,α-trehalose 6-phosphate. β-D-fructofuranose 6-phosphate caused 20-30% inhibition of activity [PMID 8404904]. The enzyme was Mg2+-dependent [PMID 2546763].

Genes (1): TPS2
